Relations of Homo sapiens PEBP4 in Comparative Toxicogenomics Database, through Pathway Commons
Pathway Commons computed the links between genes from records about chemicals. Many just mean that two genes share a chemical or a treatment in the cited papers.

PEBP4 has its state changed by CXCL8 [PMID 25435355, 28238931]; HSPA1A [PMID 25435355, 31730894].
PEBP4 is affected by 2-palmitoylglycerol [PMID 37199045]; Aflatoxin B2 alpha [PMID 30157460]; CGP 52608 [PMID 28238834]; aflatoxin B1 [PMID 30157460]; benzo[a]pyrene [PMID 22316170, 25435355, 27901495, 30157460]; bisphenol A [PMID 31601247]; calcitriol [PMID 21592394]; doxorubicin [PMID 29803840]; fulvestrant [PMID 31601247]; hydralazine [PMID 17183730]; paracetamol [PMID 26690555]; sodium arsenite [PMID 29301061]; sunitinib [PMID 31533062]; testosterone [PMID 21592394]; toluene [PMID 26717081]; valproic acid [PMID 17183730].
PEBP4 is in a complex with RORA.